A biochemical reaction

Equation
ATP + dGMP <=> ADP + dGDP

Compounds
ATP (C00002, C10H16N5O13P3)
ADP (C00008, C10H15N5O10P2)
dGDP (C00361, C10H15N5O10P2)
dGMP (C00362, C10H14N5O7P)

Substrate-product pairs
ATP / ADP (RC00002)
dGDP / dGMP (RC00002)

Pathways
Purine metabolism (map00230)
Metabolic pathways (map01100)
Nucleotide metabolism (map01232)

Name of this reaction: ATP:dGMP phosphotransferase
KEGG reaction R02090

Enzymes
T2-induced deoxynucleotide kinase (EC 2.7.4.12)
guanylate kinase (EC 2.7.4.8)

Orthologs
guanylate kinase (gmk, GUK1, K00942): human GUK1; budding yeast GUK1; Arabidopsis GK-1, AT3G06200, AGK2; E. coli gmk

Cross-references
RHEA: 12700
